An enzyme

Reaction:
* L-aspartate 4-semialdehyde + phosphate + NADP+ = L-4-aspartyl phosphate + NADPH + H+

Reactions in KEGG:
* L-Aspartate 4-semialdehyde + Orthophosphate + NADP+ <=> 4-Phospho-L-aspartate + NADPH + H+ (R02291)

Substrates:
* L-aspartate 4-semialdehyde; phosphate; NADP+

Products:
* L-4-aspartyl phosphate; NADPH; H+

Pathways:
* Glycine, serine and threonine metabolism (map00260)
* Monobactam biosynthesis (map00261)
* Cysteine and methionine metabolism (map00270)
* Lysine biosynthesis (map00300)
* Metabolic pathways (map01100)
* Biosynthesis of secondary metabolites (map01110)
* Microbial metabolism in diverse environments (map01120)

This enzyme is aspartate-semialdehyde dehydrogenase.
EC 1.2.1.11
Class: Oxidoreductases > Acting on the aldehyde or oxo group of donors > With NAD+ or NADP+ as acceptor
Systematic name: L-aspartate-4-semialdehyde:NADP+ oxidoreductase (phosphorylating)
Also called: aspartate semialdehyde dehydrogenase; aspartic semialdehyde dehydrogenase; L-aspartate-beta-semialdehyde:NADP+ oxidoreductase (phosphorylating); aspartic beta-semialdehyde dehydrogenase; ASA dehydrogenase

Orthologs:
* aspartate-semialdehyde dehydrogenase (asd, K00133): budding yeast HOM2; Arabidopsis AT1G14810; E. coli asd

History:
* EC 1.2.1.11 created 1961

References:
* BLACK S and WRIGHT NG. Aspartic beta-semialdehyde dehydrogenase and aspartic beta-semialdehyde. J Biol Chem 213:39-50 (1955) PMID:14353904
* Jakoby WB. Aldehyde dehydrogenases. In: Boyer PD, Lardy H, Myrback K (eds). The Enzymes. 2nd ed. Vol. 7. New York: Academic Press; 1963. p. 203-221.
